Pathway figure: Schematic representation of root metabolic network
Paper: Metabolic Profile and Root Development of Hypericum perforatum L. In vitro Roots under Stress Conditions Due to Chitosan Treatment and Culture Time. Elisa Brasili, et al. Front Plant Sci. 2016;7:507. PMC4835506, F6

Caption: Schematic representation of root metabolic network. The metabolic pathway involved in time-dependent response of root cultures to the stress condition are shown in gray boxes: the upward arrows indicate a positive regulation and the downward arrows a negative regulation of metabolic pathways as well as the significantly increase and the decrease in metabolite levels. The white arrows indicate the metabolic variations depending on the culture time; the black arrows indicate the metabolic variations depending on the chitosan treatment. PEP, phosphoenolpyruvate; BCAA, branched-chain aminoacids; DMAPP, dimethylallyl-pyrophosphate.
